SBML model, repository ICB-DCM/solverstudy: kim4


Species
- P1: initial 0.1; CHEBI:36080; KEGG C00017
- P1_prime: initial 0.1; CHEBI:36080; KEGG C00017
- P2: initial 1; CHEBI:36080; KEGG C00017
- P2_prime: initial 1; CHEBI:36080; KEGG C00017
- P3_prime: initial 0.1; CHEBI:36080; KEGG C00017
- P4_prime: initial 0.1; CHEBI:36080; KEGG C00017
- R1: initial 0.01; CHEBI:33699; KEGG C00046
- R2: initial 0.1; CHEBI:33699; KEGG C00046

Reactions
1. React1: (nothing) => R1
   rate = i1
   GO:0009299
2. React10: R2 => (nothing)
   rate = d_R2 * R2
   GO:0006402
3. React11: (nothing) => P2
   modifier: R2 (raises the rate)
   rate = sP2R2 * R2
   GO:0006412
4. React12: P2 => (nothing)
   rate = d_P2 * P2
   GO:0030163
5. React13: (nothing) => P2_prime
   modifier: P2 (raises the rate)
   rate = sP2_prime_P2 * P2
   GO:0006464
6. React14: (nothing) => P2_prime
   modifier: P1_prime
   rate = s2 / (1 + P1_prime^n)
7. React15: P2_prime => (nothing)
   rate = d_P2_prime * P2_prime
   GO:0030163
8. React16: (nothing) => P3_prime
   modifier: P2_prime (raises the rate)
   rate = sP3_prime_P2_prime * P2_prime^n / (1 + P2_prime^n)
9. React17: P3_prime => (nothing)
   rate = d_P3_prime * P3_prime
   GO:0030163
10. React18: (nothing) => P2_prime
   modifier: P4_prime
   rate = s3 / (1 + P4_prime^n)
11. React19: (nothing) => P4_prime
   modifier: P1_prime (raises the rate)
   rate = sP4_prime_P1_prime * P1_prime^n / (1 + P1_prime^n)
12. React2: R1 => (nothing)
   rate = d_R1 * R1
   GO:0006402
13. React20: P4_prime => (nothing)
   rate = d_P4_prime * P4_prime
   GO:0030163
14. React3: (nothing) => P1
   modifier: R1 (raises the rate)
   rate = sP1R1 * R1
   GO:0006412
15. React4: P1 => (nothing)
   rate = d_P1 * P1
   GO:0030163
16. React5: (nothing) => P1_prime
   modifier: P1 (raises the rate)
   rate = sP1_prime_P1 * P1
   GO:0006464
17. React6: (nothing) => P1_prime
   modifier: P2_prime (lowers the rate)
   rate = s1 / (1 + P2_prime^n)
18. React7: (nothing) => P1_prime
   modifier: P3_prime
   rate = s3 / (1 + P3_prime^n)
19. React8: P1_prime => (nothing)
   rate = d_P1_prime * P1_prime
   GO:0030163
20. React9: (nothing) => R2
   rate = i2
   GO:0009299

Rules and equations
- i1 = {1 if time >= 50 and time <= 100; otherwise 0}
- i2 = {1 if time >= 175 and time <= 225; otherwise 0}

Parameters
d_P1 = 0.22367; d_P1_prime = 0.37048; d_P2 = 0.22367; d_P2_prime = 0.37048; d_P3_prime = 0.37048; d_P4_prime = 0.37048; d_R1 = 0.23521; d_R2 = 0.23521; n = 9; s1 = 0.4; s2 = 0.3; s3 = 0.2
sP1R1 = 0.47305; sP1_prime_P1 = 0.28687; sP2R2 = 0.47305; sP2_prime_P2 = 0.28687; sP3_prime_P2_prime = 0.5; sP4_prime_P1_prime = 0.5